NADH dehydrogenase (ubiquinone) 1 beta subcomplex subunit 10
KEGG ortholog K03966
Symbol: NDUFB10

Pathways
  Oxidative phosphorylation (map00190)
  Metabolic pathways (map01100)
  Thermogenesis (map04714)
  Retrograde endocannabinoid signaling (map04723)
  Non-alcoholic fatty liver disease (map04932)
  Alzheimer disease (map05010)
  Parkinson disease (map05012)
  Amyotrophic lateral sclerosis (map05014)
  Huntington disease (map05016)
  Prion disease (map05020)
  Pathways of neurodegeneration - multiple diseases (map05022)
  Chemical carcinogenesis - reactive oxygen species (map05208)
  Diabetic cardiomyopathy (map05415)

Modules
  NADH dehydrogenase (ubiquinone) 1 beta subcomplex (M00147)

Diseases
  Mitochondrial complex I deficiency (H00473)

Genes in model organisms
  Homo sapiens (human): NDUFB10
  Mus musculus (house mouse): Ndufb10
  Drosophila melanogaster (fruit fly): ND-PDSW
  Caenorhabditis elegans (nematode): ndub-10
  Arabidopsis thaliana (thale cress): AT1G49140, AT3G18410
  Rattus norvegicus (rat): Ndufb10
  Danio rerio (zebrafish): ndufb10
  Oryza sativa japonica (Japanese rice): 4349491

Cross-references
  TC: 3.D.1.6

References
  Loeffen JL et al. cDNA of eight nuclear encoded subunits of NADH:ubiquinone oxidoreductase: human complex I cDNA characterization completed. Biochem Biophys Res Commun 253:415-22 (1998) PMID:9878551
